Lithocholic Acid
Drosophila melanogaster, Comparative Toxicogenomics Database, MeSH D008095

Lithocholic Acid results in increased expression of mRNA:
- ATPsynbetaL, ND-20, ND-SGDH, UQCR-14L (PMID 39695227)

Interactions in context:
- KTUB protein binds to Lithocholic Acid (PMID 39695235)

Effects on cell and tissue processes:
- KTUB protein affects the reaction [Lithocholic Acid results in increased AMP-activated protein kinase activity], in Body Regions (PMID 39695235)
- Lithocholic Acid results in increased AMP-activated protein kinase activity, in Body Regions (PMID 39695227, 39695235)
- SIRT2 protein affects the reaction [Lithocholic Acid results in increased AMP-activated protein kinase activity], in Body Regions (PMID 39695235)
- Lithocholic Acid inhibits the reaction [ferrous sulfate results in decreased determination of adult lifespan], in Body Regions (PMID 39695227)
- Lithocholic Acid results in increased determination of adult lifespan, in Body Regions (PMID 39695227)
